MNXR95935: L-arabinose transport via ABC system

Reaction: H(+) [side 1] + ADP [side 1] + aldehydo-L-arabinose [side 1] + phosphate [side 1] = ATP [side 1] + aldehydo-L-arabinose [side 2] + H2O [side 1]
Mass and charge balanced. Transport between compartments.
Compounds:
- H(+) (MNXM1; mnx:PROTON), H, charge 1, SMILES [H+]
- ADP (MNXM40333; chebi:456216), C10H12N5O10P2, charge -3, SMILES NC1=NC=NC2=C1N=CN2[C@@H]1O[C@H](COP(=O)([O-])OP(=O)([O-])[O-])[C@@H](O)[C@H]1O
- aldehydo-L-arabinose (MNXM734859; chebi:6182), C5H10O5, charge 0, SMILES O=C[C@H](O)[C@@H](O)[C@@H](O)CO
- phosphate (MNXM9; chebi:43474), HO4P, charge -2, SMILES [H]OP(=O)([O-])[O-]
- ATP (MNXM3; chebi:30616), C10H12N5O13P3, charge -4, SMILES NC1=NC=NC2=C1N=CN2[C@@H]1O[C@H](COP(=O)([O-])OP(=O)([O-])OP(=O)([O-])[O-])[C@@H](O)[C@H]1O
- H2O (WATER; mnx:WATER), H2O, charge 0, SMILES [H]O[H]
EC numbers: 3.6.3.17 (Transferred entry: 7.5.2.8); 7.5.2.12 (ABC-type L-arabinose transporter); 7.5.2.13 (ABC-type D-xylose/L-arabinose transporter); 7.5.2.m

The same reaction in each source database:
- BiGG ARBabc (L-arabinose transport via ABC system): ADP C10H12N5O10P2 [cytosol] + L-Arabinose [cytosol] + H+ [cytosol] + Phosphate [cytosol] = ATP C10H12N5O13P3 [cytosol] + H2O H2O [cytosol] + L-Arabinose [extracellular]
- BiGG ARBabcpp (L-arabinose transport via ABC system (periplasm)): ADP C10H12N5O10P2 [cytosol] + L-Arabinose [cytosol] + H+ [cytosol] + Phosphate [cytosol] = ATP C10H12N5O13P3 [cytosol] + H2O H2O [cytosol] + L-Arabinose [periplasm]
- MetaCyc ABC-2-RXN: H2O [inside] + ATP [inside] + L-arabinose [outside] => phosphate [inside] + ADP [inside] + H+ [inside] + L-arabinose [inside]
- ModelSEED rxn40908: H2O [inside] + ATP [inside] + L-ARABINOSE [outside] = ADP [inside] + Phosphate [inside] + H+ [inside] + L-ARABINOSE [inside]
